Curated chemical-gene interactions, Comparative Toxicogenomics Database
Organism: Mus musculus

The compound results in decreased activity of protein:
- Atp2a1 (PMID 18773882)

Interactions in context:
- [the compound results in decreased activity of ATP2A1 protein] which results in decreased transport of Calcium (PMID 18773882)

Compound: Phenols (MeSH D010636)
